a trans-2,3-dehydroacyl-[acp domain within a fatty acid synthase] (cpd48969) in ModelSEED biochemistry

formula C17H27N3O9PR3S, charge 0; SMILES */C=C/C(=O)SCCNC(=O)CCNC(=O)[C@H](O)C(C)(C)COP(=O)([O-])OC[C@H]([NH2+]*)C(*)=O

MetaCyc Trans-23-Dehydroacyl-TYPE-I-FAS-ACPs

Formed in:
- NADP + an acyl-[acp domain within a fatty acid synthase] <=> NADPH + H+ + a trans-2,3-dehydroacyl-[acp domain within a fatty acid synthase] (rxn57452)
- a (3R)-3-hydroxyacyl-[acp domain within a fatty acid synthase] <=> H2O + a trans-2,3-dehydroacyl-[acp domain within a fatty acid synthase] (rxn58068)